# myelin transcription factor 1-like protein
KEGG ortholog K23193
Symbol: MYT1L

Diseases
* Autosomal dominant intellectual developmental disorder (H00773)

Functional classification
* KEGG Orthology (KO) > Brite Hierarchies > Protein families: genetic information processing > Transcription factors
* KEGG Orthology (KO) > Brite Hierarchies > Protein families: genetic information processing > Chromosome and associated proteins
* Transcription factors > Eukaryotic type > Zinc finger > Cys2HisCys zinc factors
* Chromosome and associated proteins > Eukaryotic type > Histone modification proteins > HDAC complexes > Other HDAC associated proteins

Genes in model organisms
* Homo sapiens (human): MYT1L
* Mus musculus (house mouse): Myt1l
* Rattus norvegicus (rat): Myt1l
* Danio rerio (zebrafish): myt1lb, myt1la

References
* Kepa A et al. Associations of the Intellectual Disability Gene MYT1L with Helix-Loop-Helix Gene Expression, Hippocampus Volume and Hippocampus Activation During Memory Retrieval. Neuropsychopharmacology 42:2516-2526 (2017) doi:10.1038/npp.2017.91
